Relations of Homo sapiens TAS2R19 in Comparative Toxicogenomics Database, through Pathway Commons
Gene-to-gene relations here were derived automatically, often by joining two papers through a shared chemical. They need not mean that one gene acts on the other.

TAS2R19 is affected by 2-palmitoylglycerol [PMID 37199045]; CGP 52608 [PMID 28238834]; aflatoxin B1 [PMID 27153756]; benzo[a]pyrene [PMID 27901495]; disodium selenite [PMID 18175754]; methylisothiazolinone [PMID 31629900]; ozone [PMID 35430440]; sunitinib [PMID 31533062].
TAS2R19 is in a complex with RORA.